pyruvate fermentation to acetate I

Source: MetaCyc pathway diagram

Identifier: P142-PWY

Processes:
1. 2 an oxidized ferredoxin [iron-sulfur] cluster + coenzyme A + pyruvate <=> acetyl-CoA + H+ + CO2 + 2 a reduced ferredoxin [iron-sulfur] cluster
   catalysed by: pyruvate-ferredoxin oxidoreductase; pyruvate synthase; pyruvate synthase (PorB, PorD, PorA, PorC); pyruvate synthase (PorB, PorC, PorD, PorA); pyruvate:ferredoxin oxidoreductase (PorA, PorC, PorB, PorD) (needs or is activated by a [4Fe-4S] iron-sulfur cluster, thiamine diphosphate, a [2Fe-2S] iron-sulfur cluster) (inhibited by nitrite); PfoA (needs or is activated by a [4Fe-4S] iron-sulfur cluster, thiamine diphosphate) (inhibited by acetyl-CoA); pyruvate:ferredoxin oxidoreductase; pyruvate decarboxylase / pyruvate ferredoxin oxidoreductase (PorD, PorB, PorG, PorA); PfoA (needs or is activated by thiamine diphosphate) (inhibited by coenzyme A); Cre11.g473950.t1.1; OFOR (2-oxoacid:ferredoxin oxidoreductase α subunit, 2-oxoacid:ferredoxin oxidoreductase β subunit); pyruvate:ferredoxin oxidoreductase (β subunit, α subunit) (needs or is activated by a [4Fe-4S] iron-sulfur cluster, thiamine diphosphate) (inhibited by coenzyme A); pyruvate:ferredoxin oxidoreductase (PorE, PorA, PorB, PorD, PorG)
2. phosphate + acetyl-CoA <=> acetyl phosphate + coenzyme A
   catalysed by: phosphate acetyltransferase; Pta; Cre09.g396650.t1.1 [chloroplast]; Pta (needs or is activated by phosphoenolpyruvate, pyruvate) (inhibited by NADPH, ADP, pyruvate, ATP, phosphoenolpyruvate, NADH); phosphotransacetylase; Pta [plasma membrane] (needs or is activated by K+ [plasma membrane]) (inhibited by sulfate [plasma membrane], phosphate [plasma membrane], arsenate [plasma membrane], Na+ [plasma membrane]); Pta (needs or is activated by Mg2+, ammonium chloride) (inhibited by ammonium sulfate); Pta (needs or is activated by K+, ammonium) (inhibited by Na+); PduL; EutD (needs or is activated by pyruvate)
3. ADP + acetyl phosphate <=> ATP + acetate
   catalysed by: Ack (needs or is activated by Mg2+) (inhibited by phenylglyoxal, diethylpyrocarbonate); AckA (needs or is activated by Mn2+) (inhibited by Hg2+, p-hydroxymercuribenzoate); acetate kinase; 129982 [chloroplast]; AckA (needs or is activated by Mg2+) (inhibited by p-chloromercuribenzoate); PurT; AckA; acetate kinase (needs or is activated by Mg2+); EutQ; EutP
